Category: Other_transporters;XK
Organism: Homo sapiens
Source: Almen2009, classes

Members (8):
1. XK, XKR3, XKR4, XKR5, XKR6, XKR7, XKR8, XKR9